Causal activity model. Organism: Mus musculus.

1. activity of Naglu [mutant phenotype: PMID 25524704]
   occurs in: brain [PMID 25524704]
   is causally upstream of or within gene expression [mutant phenotype: PMID 25524704]

2. activity of Naglu [mutant phenotype: PMID 25524704]
   is causally upstream of or within glycosaminoglycan metabolic process [mutant phenotype: PMID 25524704]

3. activity of Naglu [mutant phenotype: PMID 25524704]
   is causally upstream of or within lysosome organization [mutant phenotype: PMID 25524704]

4. activity of Naglu [mutant phenotype: PMID 25524704]
   is causally upstream of or within inflammatory response [mutant phenotype: PMID 25524704]

5. activity of Naglu [mutant phenotype: PMID 25524704]
   is causally upstream of or within adult behavior [mutant phenotype: PMID 25524704]

6. activity of Naglu [mutant phenotype: PMID 25524704]
   is causally upstream of or within determination of adult lifespan [mutant phenotype: PMID 25524704]

Gene products: Naglu

Model: Naglu mouse PMID:25524704